UMP biosynthesis via de novo pathway in Saccharomyces bayanus (Yeast) (Saccharomyces uvarum x Saccharomyces eubayanus)

Class: Pyrimidine metabolism

Member: Dihydroorotate dehydrogenase (fumarate), gene URA1, UniProt Q7Z894, EC 1.3.98.1
  (S)-dihydroorotate + fumarate = orotate + succinate [RHEA:30059]
  Cofactors: FMN
  Location: Cytoplasm
